Arginine and proline metabolism; rn01100 Metabolic pathways; rn01110 Biosynthesis of secondary metabolites; rn01230 Biosynthesis of amino acids in Acinetobacter baumannii ATCC 19606 = CIP 70.34 = JCM 6841
Subsystem of Curated model of A. baumannii ATCC 19606 (BioModels MODEL2406250008), a genome-scale metabolic model of Acinetobacter baumannii ATCC 19606 = CIP 70.34 = JCM 6841. It holds 3 reactions and 3 genes.

reaction | equation | compartment | EC | gene rule | PMID
L-Proline:NAD+ 5-oxidoreductase | (S)-1-Pyrroline-5-carboxylate + NADH + H+ → L-Proline + NAD+ | cytoplasm | 1.5.1.2 | PROKKA_03490 or PROKKA_00532 | -
L-Proline:NADP+ 5-oxidoreductase | (S)-1-Pyrroline-5-carboxylate + NADPH + H+ → L-Proline + NADP+ | cytoplasm | 1.5.1.2 | PROKKA_03490 or PROKKA_00532 | -
Carbamoyl-phosphate:L-ornithine carbamoyltransferase | L-Ornithine + Carbamoyl phosphate ⇌ L-Citrulline + Orthophosphate | cytoplasm | 2.1.3.3 | PROKKA_02643 | -

Genes: PROKKA_03490, PROKKA_00532, PROKKA_02643